Organism: Streptococcus pneumoniae (strain Taiwan19F-14)

Member: Glycerol-3-phosphate dehydrogenase [NAD(P)+], gene gpsA (SPT_2101), UniProt C1CTZ5, EC 1.1.1.94
  dihydroxyacetone phosphate + NADH + H(+) => sn-glycerol 3-phosphate + NAD(+) [RHEA:11092]
  dihydroxyacetone phosphate + NADPH + H(+) => sn-glycerol 3-phosphate + NADP(+) [RHEA:11096]
  Location: Cytoplasm
  Evidence for the pathway: by sequence model

Pathway: glycerophospholipid metabolism (membrane lipid metabolism) in Streptococcus pneumoniae (strain Taiwan19F-14).
